A KEGG ortholog group

Reactions catalysed
Bromoxynil + 2 H2O <=> 3,5-Dibromo-4-hydroxybenzoate + Ammonia (R04349)

Pathways
Fluorobenzoate degradation (map00364)
Microbial metabolism in diverse environments (map01120)

Functional classification
Enzymes > 3. Hydrolases > 3.5  Acting on carbon-nitrogen bonds, other than peptide bonds > 3.5.5  In nitriles > 3.5.5.6  this ortholog

The ortholog described above: bromoxynil nitrilase
KEGG ortholog K20806
Symbol: bxn
EC: 3.5.5.6

Cross-references
COG: COG0388
GO: 0018761

References
Stalker DM et al. Purification and properties of a nitrilase specific for the herbicide bromoxynil and corresponding nucleotide sequence analysis of the bxn gene. J Biol Chem 263:6310-4 (1988) PMID:2834373
